Curated chemical-gene interactions, Comparative Toxicogenomics Database
Organism: organism not stated

The compound binds to protein:
- MTNR1A, MTNR1B (PMID 21473625)

Interactions in context:
- CYP1A2 protein results in increased metabolism of the compound (PMID 17069551)
- CYP2C protein results in increased metabolism of the compound (PMID 17069551)
- CYP3A4 protein results in increased metabolism of the compound (PMID 17069551)

Compound: ramelteon (MeSH C495910)
